Organism: Burkholderia pseudomallei (strain K96243)

Sub-pathway: chorismate from D-erythrose 4-phosphate and phosphoenolpyruvate
Step 2 of 7: 3-dehydroquinate synthase, gene aroB (BPSL3168), UniProt Q63Q57, EC 4.2.3.4
  7-phospho-2-dehydro-3-deoxy-D-arabino-heptonate = 3-dehydroquinate + phosphate [RHEA:21968]
  Cofactors: Co(2+), Zn(2+), NAD(+)
  Location: Cytoplasm
  Function: Catalyzes the conversion of 3-deoxy-D-arabino-heptulosonate 7-phosphate (DAHP) to dehydroquinate (DHQ).
  Evidence for the pathway: by sequence model
Step 5 of 7: Shikimate kinase, gene aroK (BPSL3169), UniProt Q63Q56, EC 2.7.1.71
  shikimate + ATP = 3-phosphoshikimate + ADP + H(+) [RHEA:13121]
  Cofactors: Mg(2+)
  Location: Cytoplasm
  Function: Catalyzes the specific phosphorylation of the 3-hydroxyl group of shikimic acid using ATP as a cosubstrate.
  Evidence for the pathway: by sequence model
Step 6 of 7: 3-phosphoshikimate 1-carboxyvinyltransferase, gene aroA (BPSL0683), UniProt Q63X54, EC 2.5.1.19
  3-phosphoshikimate + phosphoenolpyruvate => 5-O-(1-carboxyvinyl)-3-phosphoshikimate + phosphate [RHEA:21256]
  Location: Cytoplasm
  Evidence for the pathway: by sequence model
Step 7 of 7: Chorismate synthase, gene aroC (BPSL1962), UniProt Q63TK6, EC 4.2.3.5
  5-O-(1-carboxyvinyl)-3-phosphoshikimate = chorismate + phosphate [RHEA:21020]
  Cofactors: FMNH2
  Evidence for the pathway: by sequence model

Pathway: chorismate biosynthesis (metabolic intermediate biosynthesis) in Burkholderia pseudomallei (strain K96243).
